APOA4 (Homo sapiens): relations recorded in Comparative Toxicogenomics Database
This database curates links between chemicals and genes. Its gene-to-gene pairs are inferred by rule, often only because both genes are linked to the same chemical, so the cited papers may not show a direct effect.

APOA4 catalyses a step that precedes the step catalysed by SCARB1 [PMID 16030523, 17533223, 21291703].
APOA4 changes the state of APOA1 [PMID 16030523]; BID [PMID 16030523, 20972769].
APOA4 has its expression controlled by NR1I2 [PMID 22790967].
APOA4 has its state changed by ABCG2 [PMID 23896426, 37660740]; ATOX1 [PMID 23896426, 32278528]; ATP7A [PMID 11350187, 14985339, 15467011, 15923132, 21336677, 23345593 and 5 more]; ATP7B [PMID 16549536, 23896426, 24368744, 24522273, 32278528]; CA1 [PMID 23720494, 23896426]; CLDN3 [PMID 23053666, 23896426]; CLDN4 [PMID 23053666, 23896426]; EGF [PMID 1502195, 23896426]; ESR1 [PMID 23896426, 31689473]; GCLC [PMID 23896426]; HSPA1B [PMID 16513158, 23896426]; IFNA1 [PMID 16005709, 23896426]; IFNA13 [PMID 16005709, 23896426]; IFNG [PMID 19306086, 23896426]; IL1A [PMID 1502195, 9278552, 23896426]; IL1B [PMID 1502195, 23896426]; IL6 [PMID 16513158, 20471814, 21333594, 23896426]; LEP [PMID 10965932, 23896426]; MCOLN1 [PMID 20864526, 23896426]; MIR182 [PMID 22045813, 23896426]; MIR183 [PMID 22045813, 23896426]; MIR96 [PMID 22045813, 23896426]; MT1A [PMID 22995156, 23896426]; MT2A [PMID 20303360, 21328412, 23896426]; MTHFR [PMID 23896426, 24583748].
APOA4 has its state changed by NBDY [PMID 23720494, 23896426]; NGB [PMID 19154338, 23896426]; PPCDC [PMID 23720494, 23896426]; PSEN1 [PMID 21239495, 23896426]; SCO1 [PMID 21563821, 23896426]; SCO2 [PMID 21563821, 23345593, 23896426]; SELENBP1 [PMID 23720494, 23896426]; SLC11A2 [PMID 12388109, 19306086, 22562489, 23896426, 28904291]; SLC30A1 [PMID 18615482, 23896426]; SLC30A2 [PMID 17065149, 17126599, 17349999, 19494234, 19496757, 23896426]; SLC30A3 [PMID 17349999, 23896426]; SLC30A5 [PMID 17234632, 23896426]; SLC30A8 [PMID 16984975, 23896426]; SLC31A1 [PMID 23896426, 25594011, 32278528]; SLC31A2 [PMID 23896426, 24522273]; SLC39A1 [PMID 11301334, 12888280, 14525987, 15322118, 17126599, 23896426 and 1 more]; SLC39A14 [PMID 23896426, 28904291]; SLC39A4 [PMID 12801924, 14709598, 15322118, 17126599, 17202136, 23896426]; SLC39A6 [PMID 12839489, 17126599, 18272141, 23896426]; SLC39A8 [PMID 18390834, 22345571, 23896426, 26102734, 34822840]; SLC47A1 [PMID 23896426, 27871888]; SLC47A2 [PMID 23896426, 27871888]; SLC8A1 [PMID 10329968, 23896426]; SMIM1 [PMID 23720494, 23896426]; TNF [PMID 7532385, 16513158, 19306086, 22345571, 23896426].
APOA4 has its state changed by TRPM7 [PMID 23896426, 30770447, 32080757]; TRPV5 [PMID 23896426, 23968883]; TRPV6 [PMID 21146870, 23896426, 23968883].
APOA4 is affected by Arsenic [PMID 25304211]; CGP 52608 [PMID 28238834]; Copper; N-Nitrosopyrrolidine [PMID 32234424]; O-methyleugenol [PMID 32234424]; Rosiglitazone [PMID 25572481]; Zinc deficiency; all-trans-retinoic acid [PMID 33167477]; benzo[a]pyrene [PMID 19770486, 27901495, 32234424, 32417428]; bisphenol A [PMID 27322340, 30903817, 32145629]; cadmium atom; chenodeoxycholic acid [PMID 27174168]; copper(II) sulfate [PMID 19549813]; cyclosporin A [PMID 27989131]; dicrotophos [PMID 28302478]; fructose [PMID 11983814]; hydrogen peroxide [PMID 20044591]; nickel atom; octadecanoic acid [PMID 26739624]; olanzapine [PMID 25821032]; oleic acid [PMID 26739624]; paracetamol [PMID 22230336, 29067470]; perfluorooctanoic acid [PMID 25092180, 27153767]; sodium arsenite [PMID 17450228, 21925251, 29301061, 37682722]; tebuconazole [PMID 30458266].
APOA4 is affected by urethane [PMID 28818685]; valproic acid [PMID 28001369, 29154799, 29501571].
APOA4 is in a complex with RORA.